Copper
Heteropneustes fossilis, Comparative Toxicogenomics Database, MeSH D003300

Interactions in context:
- Copper inhibits the reaction [beta-Naphthoflavone results in increased activity of CYP1A protein] (PMID 11437463)
- Copper inhibits the reaction [Carbofuran results in increased activity of CYP1A protein] (PMID 11437463)
